beta-ketoacyl-[acyl-carrier-protein] synthase II
EC 2.3.1.179
Class: Transferases > Acyltransferases > Transferring groups other than aminoacyl groups
Systematic name: (Z)-hexadec-9-enoyl-[acyl-carrier protein]:malonyl-[acyl-carrier protein] C-acyltransferase (decarboxylating)
Also called: KASII; KAS II; FabF; 3-oxoacyl-acyl carrier protein synthase II; beta-ketoacyl-ACP synthase II

## Reaction
* a (Z)-hexadec-9-enoyl-[acyl-carrier protein] + a malonyl-[acyl-carrier protein] = a (Z)-3-oxooctadec-11-enoyl-[acyl-carrier protein] + CO2 + an [acyl-carrier protein]

## Reactions in KEGG
* Acyl-[acyl-carrier protein] + Malonyl-[acyl-carrier protein] <=> 3-Oxoacyl-[acyl-carrier protein] + CO2 + Acyl-carrier protein (R02768)
* Acetyl-[acyl-carrier protein] + Malonyl-[acyl-carrier protein] <=> Acetoacetyl-[acp] + CO2 + Acyl-carrier protein (R04355)
* Dodecanoyl-[acyl-carrier protein] + Malonyl-[acyl-carrier protein] <=> 3-Oxotetradecanoyl-[acp] + CO2 + Acyl-carrier protein (R04726)
* Butyryl-[acp] + Malonyl-[acyl-carrier protein] <=> 3-Oxohexanoyl-[acp] + CO2 + Acyl-carrier protein (R04952)
* Hexanoyl-[acp] + Malonyl-[acyl-carrier protein] <=> 3-Oxooctanoyl-[acp] + CO2 + Acyl-carrier protein (R04957)
* Octanoyl-[acp] + Malonyl-[acyl-carrier protein] <=> 3-Oxodecanoyl-[acp] + CO2 + Acyl-carrier protein (R04960)
* Decanoyl-[acp] + Malonyl-[acyl-carrier protein] <=> 3-Oxododecanoyl-[acp] + CO2 + Acyl-carrier protein (R04963)
* Tetradecanoyl-[acp] + Malonyl-[acyl-carrier protein] <=> 3-Oxohexadecanoyl-[acp] + CO2 + Acyl-carrier protein (R04968)
* Hexadecanoyl-[acp] + Malonyl-[acyl-carrier protein] <=> 3-Oxostearoyl-[acp] + Acyl-carrier protein + CO2 (R07762)
* Malonyl-[acp] methyl ester + Malonyl-[acyl-carrier protein] <=> 3-Ketoglutaryl-[acp] methyl ester + CO2 + Acyl-carrier protein (R10115)
* Glutaryl-[acp] methyl ester + Malonyl-[acyl-carrier protein] <=> 3-Ketopimeloyl-[acp] methyl ester + CO2 + Acyl-carrier protein (R10119)

## Substrates
* (Z)-hexadec-9-enoyl-[acyl-carrier protein]; malonyl-[acyl-carrier protein]

## Products
* (Z)-3-oxooctadec-11-enoyl-[acyl-carrier protein]; CO2; [acyl-carrier protein]

## Pathways
* Fatty acid biosynthesis (map00061)
* Biotin metabolism (map00780)
* Metabolic pathways (map01100)

## Comment
* Involved in the dissociated (or type II) fatty acid biosynthesis system that occurs in plants and bacteria. While the substrate specificity of this enzyme is very similar to that of EC 2.3.1.41, beta-ketoacyl-[acyl-carrier-protein] synthase I, it differs in that palmitoleoyl-[acyl-carrier protein] is not a good substrate of EC 2.3.1.41 but is an excellent substrate of this enzyme [1,2]. The fatty-acid composition of Escherichia coli changes as a function of growth temperature, with the proportion of unsaturated fatty acids increasing with lower growth temperature. This enzyme controls the temperature-dependent regulation of fatty-acid composition, with mutants lacking this acivity being deficient in the elongation of palmitoleate to cis-vaccenate at low temperatures [3,4].

## Orthologs
* 3-oxoacyl-[acyl-carrier-protein] synthase II (fabF, OXSM, K09458): human OXSM; budding yeast CEM1; Arabidopsis FAB1, AT2G04540, KASI; E. coli fabF

## History
* EC 2.3.1.179 created 2006, modified 2020

## References
* D'Agnolo G et al. Multiple forms of beta-ketoacyl-acyl carrier protein synthetase in Escherichia coli. J Biol Chem 250:5289-94 (1975) PMID:237914
* Garwin JL et al. Structural, enzymatic, and genetic studies of beta-ketoacyl-acyl carrier protein synthases I and II of Escherichia coli. J Biol Chem 255:11949-56 (1980) PMID:7002930
* Price AC et al. The 1.3-Angstrom-resolution crystal structure of beta-ketoacyl-acyl carrier protein synthase II from Streptococcus pneumoniae. J Bacteriol 185:4136-43 (2003) PMID:12837788
* Garwin JL et al. Beta-ketoacyl-acyl carrier protein synthase II of Escherichia coli. Evidence for function in the thermal regulation of fatty acid synthesis. J Biol Chem 255:3263-5 (1980) PMID:6988423
* Magnuson K et al. The putative fabJ gene of Escherichia coli fatty acid synthesis is the fabF gene. J Bacteriol 177:3593-5 (1995) PMID:7768872
* Cronan JE Jr and Rock CO. Biosynthesis of membrane lipids. In: Neidhardt FC (ed). Escherichia coli and Salmonella: Cellular and Molecular Biology. 2nd ed. Vol. 1. Washington, DC: ASM Press; 1996. p. 612-636.
